Reaction: 5-amino-1-(5-phospho-beta-D-ribosyl)imidazole + CO2 + ATP + H2O = 3 H(+) + ADP + 5-carboxyamino-1-(5-phospho-D-ribosyl)imidazole + phosphate
Mass and charge balanced.

The same reaction in each source database:
- ModelSEED: H2O + ATP + CO2 + AIR = ADP + Phosphate + 3 H+ + 5-phosphoribosyl-5-carboxyaminoimidazole

Names: phosphoribosylaminoimidazole carboxylase, atpase subunit; RXN0-742

Source identifiers: ModelSEED rxn12362
MetaNetX MNXR136936
